Organism: Homo sapiens
Modification: cleavage

Substrates and sites (the sources may list a subunit or partner of the modifying enzyme):
1. F2R: Arg25 [SIGNOR; PMID 10978167]; Arg41 [SIGNOR; PMID 10978167]; Phe43 [SIGNOR; PMID 10978167]
2. F5: Arg737 [SIGNOR; PMID 10026263]; Arg1046 [SIGNOR; PMID 10026263]
3. F8: Arg391 [SIGNOR; PMID 10350471]; Arg759 [SIGNOR; PMID 10350471]; Arg1708 [SIGNOR; PMID 10350471]
4. IGFBP3: Arg124 [HPRD; PMID 7538844, 8843739]

Enzyme: F2
Protein name: Prothrombin